Pathway figure: Rotavirus Interactions With Host Intestinal Epithelial Cells
Paper: Rotavirus Interactions With Host Intestinal Epithelial Cells. Joshua Oluoch Amimo, et al. Front Immunol. 2021;12:793841. PMC8727603, F2
Possible Homo sapiens genes, matched automatically to the figure's text: STAT1, IFNR, MX1, STAT2, IRF9, TLR3, MAVS, CXCL10, IRF3
Possible Mus musculus genes, matched automatically to the figure's text: Stat1, Mx1, Stat2, Irf9, Tlr3, Mavs, Cxcl10, Irf3

Caption: Rotavirus interactions with host innate immune system. RV enters cells, where it is recognized by RIG-I and MDA-5 receptors triggering the transcription factors IRF3 and NF-kB through signaling facilitated by MAVS. The activated IRF3 and NF-kB moves to the nucleus and upregulate the expression of type I and III IFNs which stimulates the synthesis of IFN stimulatory genes. Activation of NF-κB pathway by PRRs results in the production of proinflammatory cytokines and chemokines such as IL-6, IL-8, MCP-1, CXCL10. The IRF3 and NF-kB are degraded through interaction with viral NSP1. IFNs are then released and binds their receptors leading to activation of STAT-1, STAT-2, and IRF9 which further promote IFN production and creating ‘antiviral state’.
